One subsystem of iJB785, a genome-scale metabolic model of Synechococcus elongatus PCC 7942: 27 reactions and 25 genes.

reaction | equation | compartment | EC | gene rule | PMID
Acetylornithine transaminase | N2-Acetyl-L-ornithine + 2-Oxoglutarate ⇌ N-Acetyl-L-glutamate 5-semialdehyde + L-Glutamate | cytosol | 2.6.1.11 | SYNPCC7942_RS04850 | -
N-acetyl-g-glutamyl-phosphate reductase | N-Acetyl-L-glutamate 5-semialdehyde + NADP+ + Phosphate ⇌ N-Acetyl-L-glutamyl 5-phosphate + H+ + NADPH | cytosol | 1.2.1.38 | SYNPCC7942_RS07330 | -
Ornithine transaminase | 2-Oxoglutarate + Ornithine ⇌ L-Glutamate 5-semialdehyde + L-Glutamate | cytosol | 2.6.1.13 | None [Synpcc7942_0034] | -
L-glutamate 5-semialdehyde dehydratase (spontaneous) | L-Glutamate 5-semialdehyde ⇌ 1-Pyrroline-5-carboxylate + H2O + H+ | cytosol | - | - | -
Pyrroline-5-carboxylate reductase | 1-Pyrroline-5-carboxylate + 2 H+ + NADPH → NADP+ + L-Proline | cytosol | 1.5.1.2 | SYNPCC7942_RS10440 | -
Prolyl 4-hydroxylase | 2-Oxoglutarate + O2 + L-Proline → Trans 4 Hydroxy L proline + CO2 + Succinate | cytosol | 1.14.11.2 | SYNPCC7942_RS12600 | -
Ornithine transacetylase | N2-Acetyl-L-ornithine + L-Glutamate → N-Acetyl-L-glutamate + Ornithine | cytosol | 2.3.1.35 | SYNPCC7942_RS09615 | -
Acetylglutamate kinase | N-Acetyl-L-glutamate + ATP → N-Acetyl-L-glutamyl 5-phosphate + ADP | cytosol | 2.7.2.8 | SYNPCC7942_RS07645 | -
Ornithine Decarboxylase | H+ + Ornithine → CO2 + Putrescine | cytosol | 4.1.1.17 | SYNPCC7942_RS03625 | -
Spermidine synthase | S-Adenosylmethioninamine + Putrescine → 5-Methylthioadenosine + H+ + Spermidine | cytosol | 2.5.1.16 | SYNPCC7942_RS03225 | -
Spermine synthase | S-Adenosylmethioninamine + Spermidine → 5-Methylthioadenosine + H+ + Spermine | cytosol | 2.5.1.22, 2.5.1.16 | SYNPCC7942_RS03225 | -
Acetylornithine deacetylase | N2-Acetyl-L-ornithine + H2O ⇌ Acetate + Ornithine | cytosol | 3.5.1.16, 3.5.1.14 | SYNPCC7942_RS01305 or None [Synpcc7942_1971] | -
Ornithine carbamoyltransferase | Carbamoyl phosphate + Ornithine ⇌ L-Citrulline + H+ + Phosphate | cytosol | 2.1.3.3 | SYNPCC7942_RS12760 | -
Argininosuccinate synthase | L-Aspartate + ATP + L-Citrulline → AMP + N(omega)-(L-Arginino)succinate + H+ + Diphosphate | cytosol | 6.3.4.5 | SYNPCC7942_RS00045 | -
Argininosuccinate lyase | N(omega)-(L-Arginino)succinate → L-Arginine + Fumarate | cytosol | 4.3.2.1 | SYNPCC7942_RS12575 | -
Arginine:plastoquinone oxidoreductase (thylakoid) | L-Arginine [cytosol] + H2O [cytosol] + Plastoquinone [thylakoid membrane] → 2-Oxoarginine [cytosol] + Ammonium [cytosol] + Plastoquinol [thylakoid membrane] | several | - | SYNPCC7942_RS01880 | -
Arginine decarboxylase | L-Arginine + H+ → Agmatine + CO2 | cytosol | 4.1.1.19 | SYNPCC7942_RS05325 | -
Agmatine deiminase | Agmatine + H2O → N-Carbamoylputrescine + Ammonium | cytosol | - | SYNPCC7942_RS12205 | -
N-carbamoylputrescine amidase | N-Carbamoylputrescine + H2O + 2 H+ → CO2 + Ammonium + Putrescine | cytosol | - | SYNPCC7942_RS10895 | -
Glutamate 5-kinase | ATP + L-Glutamate → ADP + L-Glutamate 5-phosphate | cytosol | 2.7.2.11 | SYNPCC7942_RS11160 | -
Glutamate-5-semialdehyde dehydrogenase | L-Glutamate 5-phosphate + H+ + NADPH → L-Glutamate 5-semialdehyde + NADP+ + Phosphate | cytosol | 1.2.1.41 | SYNPCC7942_RS11385 or SYNPCC7942_RS11510 | -
N-acetylglutamate synthase | Acetyl-CoA + L-Glutamate → N-Acetyl-L-glutamate + CoA + H+ | cytosol | 2.3.1.1 | SYNPCC7942_RS09615 | -
L erythro 4 Hydroxyglutamate2 oxoglutarate aminotransferase | 2-Oxoglutarate + L erythro 4 Hydroxyglutamate ⇌ 4 Hydroxy 2 oxoglutarate + L-Glutamate | cytosol | 2.6.1.23 | SYNPCC7942_RS12930 | -
2-dehydro-3-deoxy-phosphogluconate aldolase | 4 Hydroxy 2 oxoglutarate → Glyoxylate + Pyruvate | cytosol | 4.1.3.16, 4.1.3.42 | SYNPCC7942_RS00090 | -
Carbamoyl-phosphate synthase (glutamine-hydrolysing) | 2 ATP + L-Glutamine + H2O + Bicarbonate → 2 ADP + Carbamoyl phosphate + L-Glutamate + 2 H+ + Phosphate | cytosol | 6.3.5.5 | carB [SYNPCC7942_RS03645] and SYNPCC7942_RS10760 | -
L hydroxyproline reductase  NADP | L 1 Pyrroline 3 hydroxy 5 carboxylate + 2 H+ + NADPH → Trans 4 Hydroxy L proline + NADP+ | cytosol | 1.5.1.2, 1.5.1.12 | SYNPCC7942_RS10440 | -
L-arginine oxidoreductase | L-Arginine + H2O + O2 → 2-Oxoarginine + Hydrogen peroxide + Ammonium | periplasm | - | SYNPCC7942_RS04865 | -

Genes: None, SYNPCC7942_RS11385, SYNPCC7942_RS11510, SYNPCC7942_RS03625, SYNPCC7942_RS10895, SYNPCC7942_RS10440, SYNPCC7942_RS12205, SYNPCC7942_RS12600, SYNPCC7942_RS04850, carB, SYNPCC7942_RS10760, SYNPCC7942_RS09615, SYNPCC7942_RS00090, SYNPCC7942_RS12575, SYNPCC7942_RS01880, SYNPCC7942_RS05325, SYNPCC7942_RS07330, SYNPCC7942_RS01305, SYNPCC7942_RS11160, SYNPCC7942_RS00045, SYNPCC7942_RS03225, SYNPCC7942_RS04865, SYNPCC7942_RS12760, SYNPCC7942_RS07645, SYNPCC7942_RS12930

Subsystem: Amino acid metabolism: Proline and Arginine metabolism